One subsystem of OptFlux repository model iBif452, a genome-scale metabolic model of an organism that the file does not name: 1 reaction and 1 gene.

reaction | equation | compartment | EC | gene rule | PMID
manganese (Mn+2) transport in via proton symport (periplasm) | H+ [extraorganism] + Mn2+ [extraorganism] → H+ [cytosol] + Mn2+ [cytosol] | several | - | BIFADO_01558 | -

Subsystem: manganese